o-Phthalaldehyde
Homo sapiens, Comparative Toxicogenomics Database, MeSH D009764

O-Phthalaldehyde results in decreased activity of protein:
- DIO1, DIO2, DIO3 (PMID 30561685)

O-Phthalaldehyde affects the activity of protein:
- TP53 (PMID 35435491)

Interactions in context:
- o-Phthalaldehyde inhibits the reaction [IYD protein results in increased metabolism of Monoiodotyrosine] (PMID 33352258)
